Relations of Homo sapiens serotonin(1+) in Recon X, through Pathway Commons
The pairs below are inferred automatically from reactions and complexes. Any citations are for those, not for the pair itself.

serotonin(1+) is produced from 5-hydroxy-L-tryptophan [PMID 1540578].
serotonin(1+) is used to produce (5-hydroxyindol-3-yl)acetaldehyde [PMID 2764901, 6408492, 8920635, 9653080, 11134050, 15035803]; N-acetylserotonin [PMID 8661026]; N-methylserotonin; S-adenosyl-L-homocysteine; ammonium [PMID 2764901, 6408492, 8920635, 9653080, 11134050, 15035803]; coenzyme A(4-) [PMID 8661026]; formyl-5-hydroxykynurenamine [PMID 1061163]; hydrogen peroxide [PMID 2764901, 6408492, 8920635, 9653080, 11134050, 15035803].
serotonin(1+) reacts with S-adenosyl-L-methionine; acetyl-CoA(4-) [PMID 8661026]; formaldehyde [PMID 8891913].